Possible Homo sapiens genes, matched automatically to the figure's text: IL1RAP, GJA1, PANX1, SLC2A1, MC4R, TNFRSF1A, STAMBP, TNF, IL18, NFKB1

Caption: The ethanol-induced decrease in α-MSH drive and its impact on glial inflammation and hemichannel/pannexon-dependent gliotransmission. (A) At one end, ethanol reduces the brain levels of α-MSH (1), decreasing the MC4R-mediated anti-inflammatory drive of melanocortin (MC) system on microglia (2). In parallel, ethanol stimulates TLR4Rs (3), resulting in the activation of NF-κβ pathway and further autocrine/paracrine release of TNF-α, (which acts upon its receptor TNFR1 (4). The latter leads to the activation of glutaminase and the consequent release of glutamate through Cx32 hemichannels (HCs) (5). Similarly, NF-κβ signaling promotes the autocrine/paracrine release of IL-1β, which stimulates its receptor as well as accessory proteins (IL1RI and IL1RAcP) (6), resulting in iNOS activation, NO production, COX activation and PGE2 production via unknown mechanisms. PGE2 released by microglia binds to the EP1 metabotropic receptor (not depicted) to elicit Ca2+ release from intracellular stores (7). This release increases [Ca2+]i, which is known to open Cx43 HCs and Panx1 channels (CHs) and subsequently the release glutamate and ATP through them. Furthermore, protein-to-protein interactions between Panx1 CHs and P2X7Rs trigger the signaling that activate the inflammasome (9), perpetuating the cycle of maturation and secretion of pro-inflammatory mediators (e.g., IL-1β), as well as the uncontrolled release of gliotransmitters during ethanol consumption. (B) As with microglia, decreased levels of α-MSH caused by ethanol (1), blunt the MC4R-mediated anti-inflammatory drive of MC system on astrocytes (2). At the same time, ethanol activates TLR4Rs (3) and NF-κβ pathways, establishing the interrelated autocrine/paracrine release of TNF-α (4) and IL-1β (5), similar to what described for microglia. The latter results in the activation of p38 MAP kinase and NO production, as well as the opening of Cx43 hemichannels via s-nitrosylation of Cx43 and release of taurine and glutamate (6). Increases in [Ca2+]i, which is known to open Panx1 CHs may also evoke the release glutamate through them. In addition, pro-inflammatory cytokines released from microglia could potentiate the activation of these pathways, perpetuating the dysfunctional release of gliotransmitters during ethanol consumption (7).)
Paper: New Implications for the Melanocortin System in Alcohol Drinking Behavior in Adolescents: The Glial Dysfunction Hypothesis. Juan A. Orellana, et al. Front Cell Neurosci. 2017;11:90. PMC5380733, F2
Pathway figure: Ethanol-induced decrease in Alpha-MSH drive and its impact on glial inflammation and hemichannel/pannexon-dependent gliotransmission
